Epidermolytic palmoplantar keratoderma of Vorner
Organism: Homo sapiens
Source: DisGeNet, disease

Members (3):
- KRT1, KRT16, KRT9